Reaction: CO2 (MNXM13) + 3-(hydrohydroxyphosphoryl)pyruvate (MNXM2328) = H(+) (MNXM1) + 1-carboxyvinyl carboxyphosphonate (MNXM2588)
Mass and charge balanced.
Compounds:
- CO2 (MNXM13; chebi:16526), CO2, charge 0, SMILES O=C=O
- 3-(hydrohydroxyphosphoryl)pyruvate (MNXM2328; chebi:58348), C3H3O5P, charge -2, SMILES O=C([O-])C(=O)C[PH](=O)[O-]
- H(+) (MNXM1; mnx:PROTON), H, charge 1, SMILES [H+]
- 1-carboxyvinyl carboxyphosphonate (MNXM2588; chebi:57999), C4H2O7P, charge -3, SMILES C=C(OP(=O)([O-])C(=O)[O-])C(=O)[O-]

The same reaction in each source database:
- KEGG: 1-Carboxyvinyl carboxyphosphonate <=> 3-(Hydrohydroxyphosphoryl)pyruvate + CO2
- MetaCyc: 1-carboxyvinyl carboxyphosphonate + H+ = CO2 + 3-(hydroxyphosphinoyl)pyruvate
- Rhea: 1-carboxyvinyl carboxyphosphonate + H(+) = 3-(hydrohydroxyphosphoryl)pyruvate + CO2
- ModelSEED: H+ + Carboxyphosphonoenolpyruvate = CO2 + (Hydroxyphosphinyl)pyruvate

Names: 1-carboxyvinyl carboxyphosphonate phosphorylmutase (decarboxylating); 1-Carboxyvinyl carboxyphosphonate phosphorylmutase (decarboxylating); CPEP phosphonomutase; Carboxyphosphonoenolpyruvate phosphonomutase; R05165; carboxyvinyl-carboxyphosphonate phosphorylmutase
EC numbers: 2.7.8.23 (carboxyvinyl-carboxyphosphonate phosphorylmutase)
Source identifiers: KEGG R05165, MetaCyc 2.7.8.23-RXN, Rhea 14045, ModelSEED rxn03501
MetaNetX MNXR109366
